Acetylcholine synthesis
Homo sapiens pathway, WikiPathways WP528
Classified as: acetylcholine metabolic pathway; cholinergic neuron

Acetylcholine is an important neurotransmitter. It can be rapidly released in the synaptic cleft upon activation of the neuron. In the synaptic cleft the compound is degraded rapidly into choline and acetate, this is essential for proper neuronal functioning. Choline and Acetate are taken up into the cytosol and recycled for the next activation.

Interactions:
- [Glycolysis] -> Pyruvate
- Pyruvate -> Acetyl CoA (catalysed by (PDHA2, PDHA1))
- Acetyl CoA -> Acetylcholine (catalysed by CHAT)
- Acetylcholine is linked to Choline (catalysed by ACHE)
- Choline -> Choline
- Choline -> Phosphorylcholine (catalysed by CHKA)
- Choline -> Acetylcholine (catalysed by CHAT)
- Phosphorylcholine -> Cytidine diphosphate choline (catalysed by PCYT1A)
- Phosphorylcholine -> Choline
- Cytidine diphosphate choline -> Phosphatidylethanolamine
- Phosphatidylethanolamine -> Phosphatidylcholine (catalysed by PEMT)
- Phosphatidylcholine -> Glycerophosphocholine
- Glycerophosphocholine -> Choline
- Acetate -> Acetyl CoA
- Acetate is linked to Acetylcholine (catalysed by ACHE)

Genes and proteins (7): PCYT1A, PDHA2, ACHE, PDHA1, PEMT, CHKA, CHAT

Metabolites: Cytidine diphosphate choline, Phosphatidylethanolamine, Phosphorylcholine, Acetylcholine, Choline, Glycerophosphocholine, Phosphatidylcholine, Pyruvate, Acetyl CoA, Acetate

Linked pathways: Glycolysis
References:
- Blusztajn JK et al. (1983) Choline and cholinergic neurons. Science. PMID 6867732